# nitrite reductase

Organism: Escherichia coli K-12

## Subunits
Nitrite reductase [NAD(P)H] large subunit (nirB, UniProt P08201), EC 1.7.1.15. Involved in oxidation-reduction process. Ammonium hydroxide + 3 NAD(P)(+) + H(2)O = nitrite + 3 NAD(P)H.
Nitrite reductase [NAD(P)H] small subunit (nirD, UniProt P0A9I8), EC 1.7.1.15. Involved in nitrite reductase [NAD(P)H] activity. Required for activity of the reductase.

## Reactions catalysed
Nitrite + 3 NADH + 5 Hydrogen Ion => Ammonia + 2 Water + 3 NAD